Hoxb2 (homeobox B2)
Mus musculus, TRRUST v2

Content: regulatory links found by sentence-based text mining and checked by hand

Activated targets (1):
- Hoxb1 (homeobox B1): PMID 9242495

Targets, direction not stated (1):
- Phox2b (paired-like homeobox 2b): PMID 15289435
